# compound 32 [PMID: 31675166]
Type: synthetic organic

Targets:
1. kallikrein related peptidase 4 [KLK4] (inhibitor, inhibition; pIC50 6.8; human; PMID 31675166)
2. kallikrein related peptidase 6 [KLK6] (inhibitor, inhibition, selective; pIC50 8.6; human; PMID 31675166)
3. kallikrein related peptidase 8 [KLK8] (inhibitor, inhibition; pIC50 6.7; human; PMID 31675166)